Organism: Escherichia coli K-12 MG1655
Location: Cell inner membrane; Multi-pass membrane protein
General function: Involved in transporter activity
Specific function: Part of the binding-protein-dependent transport system for galactoside. Probably responsible for the translocation of the substrate across the membrane

Metabolites:
Adenosine triphosphate; ADP; beta-D-Galactose; D-Galactose; D-Glucose; Hydrogen ion; Methyl-beta-D-galactoside; Phosphate; Uridine diphosphategalactose; Water

Gene Ontology:
Component: cell part; membrane
Function: transporter activity
Process: establishment of localization; transport

References:
PMID 9278503, PMID 15919996, PMID 16738553, PMID 1719366

Protein: Galactoside transport system permease protein mglC (mglC, b2148, UniProt P23200)